Reaction: NADH + H(+) + caffeine + O2 = formaldehyde + 1,7-dimethylxanthine + NAD(+) + H2O
Mass and charge balanced.
Compounds:
- NADH (MNXM10; chebi:57945), C21H27N7O14P2, charge -2, SMILES NC(=O)C1=CN([C@@H]2O[C@H](COP(=O)([O-])OP(=O)([O-])OC[C@H]3O[C@@H](N4C=NC5=C4N=CN=C5N)[C@H](O)[C@@H]3O)[C@@H](O)[C@H]2O)C=CC1
- H(+) (MNXM1; mnx:PROTON), H, charge 1, SMILES [H+]
- caffeine (MNXM680; chebi:27732), C8H10N4O2, charge 0, SMILES CN1C=NC2=C1C(=O)N(C)C(=O)N2C
- O2 (MNXM735438; chebi:15379), O2, charge 0, SMILES O=O
- formaldehyde (MNXM1364673; chebi:16842), CH2O, charge 0, SMILES [H]C([H])=O
- 1,7-dimethylxanthine (MNXM758; chebi:25858), C7H8N4O2, charge 0, SMILES CN1C=NC2=C1C(=O)N(C)C(=O)N2
- NAD(+) (MNXM8; chebi:57540), C21H26N7O14P2, charge -1, SMILES NC(=O)C1=CC=C[N+]([C@@H]2O[C@H](COP(=O)([O-])OP(=O)([O-])OC[C@H]3O[C@@H](N4C=NC5=C4N=CN=C5N)[C@H](O)[C@@H]3O)[C@@H](O)[C@H]2O)=C1
- H2O (WATER; mnx:WATER), H2O, charge 0, SMILES [H]O[H]

The same reaction in each source database:
- KEGG: Caffeine + NADH + H+ + Oxygen <=> 1,7-Dimethylxanthine + NAD+ + Formaldehyde + H2O
- ModelSEED: NADH + O2 + H+ + Caffeine = H2O + NAD + Formaldehyde + Paraxanthine
- VMH: O2 + h + Nicotinamide adenine dinucleotide - reduced + Caffeine => Water + Nicotinamide adenine dinucleotide + Paraxanthine + formaldehyde

Names: caffeine:oxygen oxidoreductase (N3-demethylating); R07954; caffeine N3-demethylase (NADH); methylxanthine N(3)-demethylase
EC numbers: 1.13.12.-; 1.14.13.179 (methylxanthine N(3)-demethylase)
Source identifiers: KEGG R07954, ModelSEED rxn07744, VMH CFNORN3
MetaNetX MNXR111537
